SynGO synapse annotation of Sumo2
Organism: Mus musculus
Type: Gene Ontology causal activity model
Rationale: "All SUMO proteins are expressed in an immature pro-form, in which they carry a C-terminal stretch of variable length (2-11 amino acids) after an invariant Gly-Gly motif that marks the C terminus of the mature protein. Removal of this C-terminal extension by SUMO-specific proteases is a prerequisite for the conjugation of SUMO to targets. The mature forms of SUMO2 and SUMO3 are 97% identical, but share only 50% sequence identity with SUMO1. SUMO1 and SUMO2/3 serve distinct functions, as they are conjugated to different target proteins in vivo." PMID:18000527 Thus antibodies tend to recognise both proteins and often SUMO2/3 is used to ambiguously refer to these proteins. Figure 1, 3, 4, S3, S4: SIM super-resolution microscopy of hippocampal neurons showed various antibodies that all recognised SUMO2/3 were partially colocalized with synaptophysin (SYP) and PSD95 (DLG4). It is likely that both SUMO2 and SUMO3 are omnipresent and this study detected both (and not only either) of these proteins with the "pan" antibodies. Further evidence for presence of both proteins at the synapse; - SUMO2 was shown to conjugate to postsynaptic gephyrin/GPHN (PMID:27819299) - SUMO2 knockout impaired the maintenance of hippocampal LTP (PMID:32910521) - SUMO2 was shown to localize to PSD fractions (PMID:14532281) - SUMO3 was shown to conjugate presynaptic protein mGluR7/GRM7 (PMID:26631532) - SUMO1&3 were shown to conjugate to α-Synuclein (PMID:25607946) - SUMO1&2&3 were shown to conjugate to CASK (PMID:18606847) - SUMO1&2&3 were all detected in mass-spec of cortical synaptosomes with a unique peptide (PMID:32439598) Authors reiterate that most SUMO2/3 is non-synaptic; "We imaged endogenous SUMO2/3 using a custom-made antibody against the protein (Matsuzaki et al., 2015) along with two neuronal markers, NeuN and Map2. Similarly to what has been found in other types of cells (Gareau and Lima, 2010), SUMO2/3 localizes mainly in the nucleus (Supplementary Figure S1A).". Experimental description: M&M: "Primary Cultures - Hippocampal neurons were prepared from two-day-old CD1 mice as described (Restelli et al., 2010)." antibody: SUMO2/3 (4 μg/mL Abcam, #196278. Immunogen: recombinant full length protein corresponding to Human Sumo 2 amino acids 2-95) SUMO2/3 (4 μg/mL Cell Signaling, #18H8. Immunogen: synthetic peptide from the amino terminus of human SUMO2/3 with epitope centered at aminoacid 7) PSD95 (4 μg/mL NeuroMab clone K28/43) synaptophysin (4 μg/mL Sigma, #S5768) Ubc9 (2 μg/mL Abcam, ab21193) Ubc9 (4 μg/mL Abcam, ab33044) SUMO Antibody Production: "Custom SUMO 1 and SUMO2 antibody were made as previously described (Matsuzaki et al., 2015). Briefly, a peptide corresponding to SUMO1 N-terminal residues C-terminus residues 73-97 (IADNHTPKELGMEEEDVIEVYQEQT) and a peptide corresponding to SUMO2 N-terminal residues 3-24 (EEKPKEGVKTENDHINLKVAGQ) were chemically synthesized and used for polyclonal antibody generation in rabbits. The antigen used to raise the SUMO2 polyclonal antibody differs from SUMO3 by only 2 amino acids and likely recognizes SUMO3 as well."
Gene products: Sumo2

Annotated activities:
1. activity of Sumo2 [PMID 31749687]
   occurs in: presynaptic cytosol (part of glutamatergic synapse (part of hippocampal formation)) [PMID 31749687]